Pathway figure: Proposed Felipeptins Biosynthesis Pathway
Paper: Class IV Lasso Peptides Synergistically Induce Proliferation of Cancer Cells and Sensitize Them to Doxorubicin. Jaime Felipe Guerrero-Garzón, et al. iScience. 2020 Dec 18;23(12):101785. PMC7689547, Figure 4
